Pathway figure: A Dlg5-mediated bifurcation in Smo activity during Hh response
Paper: Bifurcating action of Smoothened in Hedgehog signaling is mediated by Dlg5. Yong Chun Chong, et al. Genes Dev. 2015 Feb 1;29(3):262-276. PMC4318143, F8
Candidate Homo sapiens genes, from OCR of the figure and alias matching: GPR161, SMO, GLI2, KIF7, GLI3, DLG5, GLI1
Candidate Mus musculus genes, from OCR of the figure and alias matching: Gpr161, Smo, Gli2, Kif7, Gli3, Dlg5, Gli1

Caption: Model for a Dlg5-mediated bifurcation in Smo activity during Hh response. In the absence of Hh, Gpr161 establishes a level of cAMP in the cilium that promotes the Kif7 and PKA/CK1α-dependent processing of Gli3 into Gli3R at the basal body. Upon Hh stimulation, in the “Dlg5-independent” arm of the pathway, Smo activation in the cilium drives the ciliary exit of Gpr161, and the consequent decrease of ciliary cAMP leads to suppression of Gli3R formation, thus alleviating transcriptional repression of Gli1 and other transcriptional targets. In the “Dlg5-dependent” arm of the pathway, Dlg5 interaction with Smo at the basal body contributes to the formation of a complex that results in accumulation of Gli2 and Kif7 in the cilium and to the activation of Gli2 and subsequent high-level Hh response.
